EC 3.2.1.225: D-arabinan exo alpha-(1,3)/(1,5)-arabinofuranosidase (non-reducing end)

Other names: exo-alpha-D-arabinofuranosidase
Class: Hydrolases (EC 3.-.-.-) > Glycosylases (EC 3.2.-.-) > Glycosidases, i.e. enzymes hydrolyzing O- and S-glycosyl compounds (EC 3.2.1.-)
Reaction catalysed:
- Hydrolysis of terminal non-reducing alpha-D-arabinofuranoside residues in D-arabinans
Comments:
- The enzyme hydrolyzes alpha-D-arabinofuranosides with (1->3)- and (1->5)-linkages in D-arabinan core structure of lipoarabinomannan and arabinogalactan of mycobacterial cell wall. cf. EC 3.2.1.55, EC 3.2.1.224, and EC 3.2.1.226.
